Organism: Pseudomonas aeruginosa PAO1
Location: Outer Membrane Vesicle
General function: protein folding
Specific function: ATP binding

Protein: heat shock protein HtpG chaperone Hsp90 (htpG, PA1596)